Candidate Homo sapiens genes, from OCR of the figure and alias matching: BMPR1B, ATF2, MAP3K5, MAP3K7, MAP2K3, MAP3K9

Caption: The activation of p38 mitogen-activated protein kinase regulates a variety of processes through various signalling pathways in B. dorsalis. The circles with ‘D’ and ‘P’ indicate DNA and phosphorylation, respectively, while the red and blue arrows represent up- and downregulation after treatment at 38 °C.
Paper: Chromosome-level genome assembly of Bactrocera dorsalis reveals its adaptation and invasion mechanisms. Fan Jiang, et al. Commun Biol. 2022;5:25. PMC8752857, F4
Pathway figure: P38 MAPK pathway in Bactrocera dorsalis
